Regulated entity: NCOA4
Type: protein
Organism: Homo sapiens
Identifier: Q13772
Protein name: Nuclear receptor coactivator 4

Curated causal relations that act on it:
- KLK2 (Kallikrein-2) up-regulates NCOA4 (indirect).
  Evidence (PMID 24122203; Homo sapiens, prostate gland cancer cell): Klk2may cooperate with the ar coregulator, ara70, to enhance ar transactivation